Organism: Hyperthermus butylicus (strain DSM 5456 / JCM 9403 / PLM1-5)

Sub-pathway: (S)-dihydroorotate from bicarbonate
Step 1 of 3: Carbamoyl phosphate synthase large chain, gene carB (Hbut_0302), UniProt A2BJL3, EC 6.3.4.16, 6.3.5.5
  hydrogencarbonate + L-glutamine + 2 ATP + H2O = carbamoyl phosphate + L-glutamate + 2 ADP + phosphate + 2 H(+) [RHEA:18633]
  hydrogencarbonate + NH4(+) + 2 ATP = carbamoyl phosphate + 2 ADP + phosphate + 2 H(+) [RHEA:18029]
  Cofactors: Mg(2+), Mn(2+)
  Evidence for the pathway: by sequence model
Step 2 of 3: Aspartate carbamoyltransferase catalytic subunit, gene pyrB (Hbut_0110), UniProt A2BJ24, EC 2.1.3.2
  carbamoyl phosphate + L-aspartate = N-carbamoyl-L-aspartate + phosphate + H(+) [RHEA:20013]
  Evidence for the pathway: by sequence model

Sub-pathway: UMP from orotate
Step 1 of 2: Orotate phosphoribosyltransferase, gene pyrE (Hbut_0111), UniProt A2BJ25, EC 2.4.2.10
  orotidine 5'-phosphate + diphosphate = orotate + 5-phospho-alpha-D-ribose 1-diphosphate [RHEA:10380]
  Cofactors: Mg(2+)
  Evidence for the pathway: by sequence model

Pathway: UMP biosynthesis via de novo pathway (pyrimidine metabolism) in Hyperthermus butylicus (strain DSM 5456 / JCM 9403 / PLM1-5).
